Kynurenine Pathway—New Linkage between Innate and Adaptive Immunity in Autoimmune Endocrinopathies
The Kynurenine Pathway—New Linkage between Innate and Adaptive Immunity in Autoimmune Endocrinopathies. Anna Krupa, et al. Int J Mol Sci. 2021 Sep;22(18):9879. PMC8469440, F1

Schematic representation of the kynurenine metabolic pathway. Abbreviations: FAM—N-formylkynurenine formamidase; IDO1—indoleamine 2,3-dioxygenase 1; IDO2—indoleamine 2,3-dioxygenase 2; TDO—tryptophan 2,3-dioxygenase; KMO—kynurenine 3-monooxygenase; 3-HAAO—3-hydroxyanthranilate 3,4-dioxygenase; ACMSD—2-aminomuconic acid semialdehyde dehydrogenase; QPRT—quinolinic acid phosphoribosyltransferase.

Possible Homo sapiens genes, matched automatically to the figure's text: IDO1, IDO2, KMO, ACMSD, QPRT
